U7 snRNP:ZFP100 Complex (U7 snRNP:ZFP100 Complex [nucleoplasm])
Signalling relations curated in SPIKE. Organism: Homo sapiens.
Generated from Reactome U7_snRNP_ZFP100_Complex__nucleoplasm_1

- Complex with members: U7 snRNP-specific Sm core complex, ZNF473